ispronicline
Homo sapiens, Comparative Toxicogenomics Database, MeSH C490152

Interactions in context:
- ispronicline binds to and results in increased activity of [CHRNA4 protein binds to CHRNB2 protein] (PMID 20167427)
